RALGPS1 (Ral GEF with PH domain and SH3 binding motif 1)
Signalling relations curated in SPIKE. Organism: Homo sapiens.

- Member of: GEFs (family)
- Upstream: MYC inhibits (-) RALGPS1 by transcription regulation. MYC putative target genes [Zeller 2006, PMID 17093053]
- Interacts with: GRB2 (IP) [PMID 16189514]